Organism: Homo sapiens
Location: Cell membrane; Cytoplasm; Cell junction; tight junction
General function: Involved in protein binding
Specific function: Adapter protein involved in asymmetrical cell division and cell polarization processes. Probably involved in formation of epithelial tight junctions. Association with PARD3 may prevent the interaction of PARD3 with F11R/JAM1, thereby preventing tight junction assembly. The PARD6-PARD3 complex links GTP-bound Rho small GTPases to atypical protein kinase C proteins
Domains: PDZ (PF00595), PB1 (PF00564)

Associated metabolites:
Guanosine triphosphate

Gene Ontology:
Function: protein binding; binding

References:
PMID 15489334, PMID 11780052, PMID 11260256, PMID 12234671, PMID 12725730

Protein: Partitioning defective 6 homolog beta (gene PARD6B, UniProt Q9BYG5, HMDBP08501, locus 20q13.13); also called PAR-6 beta, PAR-6B